Epigenome-Guided Analysis of the Transcriptome of Plaque Macrophages during Atherosclerosis Regression Reveals Activation of the Wnt Signaling Pathway
Epigenome-Guided Analysis of the Transcriptome of Plaque Macrophages during Atherosclerosis Regression Reveals Activation of the Wnt Signaling Pathway. Stephen A. Ramsey, et al. PLoS Genet. 2014 Dec;10(12):e1004828. PMC4256277, F2

Yellow rectangles represent gene annotation categories. Ellipses represent genes that are differentially expressed between Mttp-inactivated and vehicle-treated sample groups in plaque macrophages in the Reversa mouse model of plaque regression (red = up in Mttp-inactivated, blue = down). Genes are labeled by official gene symbol. Color saturation indicates the magnitude of the fold-change (see ). Edges connect genes to the statistically enriched annotation categories with which they are associated (see ; enrichment P values are given in ). (A) A statistically significant cluster of upregulated genes is associated (by gene annotations) with the cytoskeleton. (B) A statistically significant cluster of downregulated genes is associated with the mitochondrion. (C) Human monocyte expression QTLs for genes that are differentially expressed in plaque CD68+ cells in regression are enriched for SNPs associated with risk of atherosclerosis or CAD, versus the number of atherosclerosis/CAD SNPs for monocyte eQTLs overall. The bars marked “expected” show the range of numbers of SNPs associated with risk of atherosclerosis or CAD that would be expected to occur by chance within the eQTLs of the set of 213 lipid lowering-responsive genes, based on the overall percentage of SNPs that are associated with risk of atherosclerosis/CAD (“random”) and based on the percentage of SNPs within all monocyte eQTLs that are associated with atherosclerosis/CAD (“monocytes”). Error bars indicate >90% confidence intervals for the number of atherosclerosis/CAD SNPs that would be expected by chance (see ). (*) P<0.05, Fisher's Exact Test (contingency table data are in ).

Text mining of the figure suggests these Homo sapiens genes: SCRN1, SRC, FHDC1, TRIM2, BAIAP2, PSRC1, CHCHD7, PXMP2, MYO7A, RAB34, TATDN3, CYTIP, VPS18, PARVG, NIPA2, RPL35A, ADHFE1, HIBCH, TFAM, CPT2, RAB40C, MTIF2, ERGIC1, EHD1, COQ3, MTOR, ASPSCR1, TMEM109, STARD7, ARHGAP22, DOLPP1, RHO, QSOX1, HSD3B7, PAPOLB, STARD8, GMIP, CAD
Text mining of the figure suggests these Mus musculus genes: Scrn1, Src, Fhdc1, Trim2, Baiap2, Psrc1, Chchd7, Pxmp2, Myo7a, Mrps30, Rab34, Tatdn3, Cytip, Vps18, Parvg, Nipa2, Rpl35a, Mmgt2, Adhfe1, Hibch, Tfam, Cpt2, Rab40c, Mtif2, Ergic1, Ehd1, Coq3, Mtor, Aspscr1, Tmem109, Stard7, Arhgap22, Dolpp1, Rho, Qsox1, Hsd3b7, Papolb, Stard8, Gmip, Cad
